RANKL
Organism: Homo sapiens
Source: CellChatDB complex, pathway

Members (3):
- TNFRSF11A, TNFRSF11B, TNFSF11